Organism: Staphylococcus haemolyticus JCSC1435
Source: RegPrecise 3
Regulator type: RNA regulatory element
Size: 1 genes in 1 operons
Method: comparative genomics reconstruction; positions are relative to the first gene's start codon

Regulated operons:
- alaS. Element: TTCGCATGAAGATGA... at -264 (score 74.2). Genes: alaS (SH1301): Alanyl-tRNA synthetase (EC 6.1.1.7).

Regulon: T-box(Ala) regulon
Biological process: Amino acid metabolism
Effector: Ala-tRNA
Regulator family: RF00230
Regulog: T-box(Ala) - Staphylococcaceae
